MNXR174056: phytochelatin synthase

Reaction: glycine = glutathione
Not balanced or not checked.
Compounds:
- glycine (MNXM29; chebi:57305), C2H5NO2, charge 0, SMILES [NH3+]CC(=O)[O-]
- glutathione (MNXM490899; chebi:57925), C10H16N3O6S, charge -1, SMILES [NH3+][C@@H](CCC(=O)N[C@@H](CS)C(=O)NCC(=O)[O-])C(=O)[O-]
EC numbers: 2.3.2.15 (glutathione gamma-glutamylcysteinyltransferase)

The same reaction in each source database:
- ModelSEED rxn17491 (phytochelatin synthase; 2.3.2.15-RXN.c; gamma-glutamylcysteine dipeptidyl transpeptidase; glutathione gamma-glutamylcysteinyltransferase; glutathione:poly(4-glutamyl-cysteinyl)glycine 4-glutamylcysteinyltransferase): GSH = Glycine
- ModelSEED rxn27509 (phytochelatin synthase; 2.3.2.15-RXN.v; gamma-glutamylcysteine dipeptidyl transpeptidase; glutathione gamma-glutamylcysteinyltransferase; glutathione:poly(4-glutamyl-cysteinyl)glycine 4-glutamylcysteinyltransferase): GSH = Glycine
